Automatic matches of the figure's words to Homo sapiens gene names (unchecked): IL1B, BMAL1, CLOCK, IL16

Caption: Schematic of proposed model. We observe that the core molecular clock component, BMAL1, is crucial in promoting Nrf2 transcription in myeloid cells. NRF2 can repress IL-1β through two possible mechanisms: direct repression of Il1b transcription or induction of antioxidant response elements. This second pathway results in ROS suppression, which reduces levels of HIF-1α binding to hypoxia response elements (HRE), preventing induction of Il1b transcription. Thus, the molecular clock directly controls NRF2 transcriptional activity and antioxidant capacity to regulate IL-1β in myeloid cells.
Paper: Circadian clock protein BMAL1 regulates IL-1β in macrophages via NRF2. James O. Early, et al. Proc Natl Acad Sci U S A. 2018 Sep 4;115(36):E8460-E8468. PMC6130388, F6
Pathway figure: Schematic of proposed model
